# PrpR regulon

Organism: Alteromonas macleodii 'Deep ecotype'
Source: RegPrecise 3
Regulator type: Transcription factor
Regulation mode: repressor
Size: 2 genes in 1 operons
Method: comparative genomics reconstruction; positions are relative to the first gene's start codon

Regulated operons:
Operon prpR-prpB
  Sites: GTTGTCGACAAT at -87 (score 5.4); ATTGTCGACATT at -34 (score 5.3)
  prpR (MADE_03369): Propionate catabolism transcriptional regulator, GntR family
  prpB (MADE_03370): Methylisocitrate lyase (EC 4.1.3.30)

Biological process: Methylcitrate utilization
Effector: 2-methylcitrate
Regulator family: GntR/Others
Regulator locus tag: MADE_03369
Regulog: PrpR - Alteromonadales
